Pathway: 7,8-dihydroneopterin triphosphate biosynthesis
Organism: Bacillus cereus (strain ATCC 10987 / NRS 248)

Class: Cofactor biosynthesis

Sub-pathway: 7,8-dihydroneopterin triphosphate from GTP
Step 1 of 1: GTP cyclohydrolase 1, gene folE (BCE_1638), UniProt Q73AY4, EC 3.5.4.16
  GTP + H2O = 7,8-dihydroneopterin 3'-triphosphate + formate + H(+) [RHEA:17473]
  Evidence for the pathway: by sequence model
